# UDP-D-galactose + IV2Fuc-Lc4Cer <=> UDP + Type IB glycolipid
KEGG reaction R06168

Equation:
UDP-D-galactose + IV2Fuc-Lc4Cer <=> UDP + Type IB glycolipid

Pathways:
- Glycosphingolipid biosynthesis - lacto and neolacto series (map00601)
- Metabolic pathways (map01100)

Enzymes:
- fucosylgalactoside 3-alpha-galactosyltransferase (EC 2.4.1.37)

Orthologs:
- histo-blood group ABO system transferase (ABO, K00709): human ABO
